Organism: Methanosarcina mazei (strain ATCC BAA-159 / DSM 3647 / Goe1 / Go1 / JCM 11833 / OCM 88) (Methanosarcina frisia)

Member: Triosephosphate isomerase, gene tpiA (MM_1278), UniProt Q8PXE2, EC 5.3.1.1
  D-glyceraldehyde 3-phosphate = dihydroxyacetone phosphate [RHEA:18585]
  Location: Cytoplasm
  Evidence for the pathway: by sequence model

Pathway: gluconeogenesis (carbohydrate biosynthesis) in Methanosarcina mazei (strain ATCC BAA-159 / DSM 3647 / Goe1 / Go1 / JCM 11833 / OCM 88) (Methanosarcina frisia).
